MNXR163404: acyl-CoA,reduced acceptor:oxygen oxidoreductase (15,16 cis-dehydrogenating)

Reaction: (9Z,12Z,15Z)-hexadecatrienoyl-CoA + Acceptor + 2 H2O = (9Z,12Z)-hexadecadienoyl-CoA + Reduced acceptor + O2
Not balanced or not checked.
Compounds:
- (9Z,12Z,15Z)-hexadecatrienoyl-CoA (MNXM10466; chebi:85914), C37H56N7O17P3S, charge -4, SMILES C=CC/C=C\C/C=C\CCCCCCCC(=O)SCCNC(=O)CCNC(=O)[C@H](O)C(C)(C)COP(=O)([O-])OP(=O)([O-])OC[C@H]1O[C@@H](N2C=NC3=C2N=CN=C3N)[C@H](O)[C@@H]1OP(=O)([O-])[O-]
- Acceptor (MNXM8975; keggC:C00028)
- H2O (WATER; mnx:WATER), H2O, charge 0, SMILES [H]O[H]
- (9Z,12Z)-hexadecadienoyl-CoA (MNXM10467; chebi:76552), C37H58N7O17P3S, charge -4, SMILES CCC/C=C\C/C=C\CCCCCCCC(=O)SCCNC(=O)CCNC(=O)[C@H](O)C(C)(C)COP(=O)([O-])OP(=O)([O-])OC[C@H]1O[C@@H](N2C=NC3=C2N=CN=C3N)[C@H](O)[C@@H]1OP(=O)([O-])[O-]
- Reduced acceptor (MNXM1102419; keggC:C00030)
- O2 (MNXM735438; chebi:15379), O2, charge 0, SMILES O=O
EC numbers: 1.14.19.13 (acyl-CoA 15-desaturase)

The same reaction in each source database:
- KEGG R11643 (acyl-CoA,reduced acceptor:oxygen oxidoreductase (15,16 cis-dehydrogenating)): (9Z,12Z)-Hexadeca-9,12-dienoyl-CoA + Reduced acceptor + Oxygen <=> (9Z,12Z)-Hexadeca-9,12,15-trienoyl-CoA + Acceptor + 2 H2O
